Organism: Mus musculus

Receptors in cell-cell communication lists:
- Lrp1 (Prolow-density lipoprotein receptor-related protein 1): listed by ConnectomeDB2025; inferred from the human pair; PMID 36028175

Ligand: Tnfaip6
Protein name: Tumor necrosis factor-inducible gene 6 protein